Pex3 (MGI:MGI:1929646)
GO-CAM causal activity model. Organism: Mus musculus.

Other statements:
- Pex3 (located in peroxisome) [sequence orthology: GO_REF:0000008]
- Pex3 (located in plasma membrane) [sequence similarity: PMID 10839463]